HigAB toxin-antitoxin complex
Organism: Escherichia coli K-12
Complex Portal accession: CPX-4121
Also called: ChpBK-ChpBI complex; higBA complex
Assembly: Heterotetramer

Type II toxin-antitoxin (TA) system formed by the toxin (higB), and the antitoxin (higA). TA systems act as effectors of dormancy and persistence, with the toxin causing growth arrest by interfering with a vital cellular process, such as transcription, translation or DNA replication, and the cognate antitoxin neutralizing the toxin activity during normal growth conditions. higB is a probable translation-dependent mRNA interferase. Under conditions of stress the antitoxins are selectively degraded by cellular proteases such as Lon (P0A9M0) and ClpXP (CPX-3176), leaving the toxins to exert their effects which result in growth arrest and cell dormancy. Both the antitoxin and, in most cases, the TA complex bind the TA promoter to repress transcription, with TA complexes repressing transcription more efficiently than the antitoxins alone by increasing the co-operativity of antitoxin binding to operators.

Properties: Each higB molecule forms a three anti-parallel beta-sheet core shielded by alpha-helices at either side. Each higA forms an alpha-helica C-shaped clamp which encompasses a higB in the (higBA)2 complex. HigA has an N-terminal dimerization domain, the higA C-terminal domain with a helix-turn-helix fold is required for DNA binding. higA undergoes drastic conformational changes upon the binding of higB achieved by rigid motions of N-terminal and C-terminal domains of higA around its central linker domain.

Gene Ontology: regulation of transcription, DNA-templated (GO:0006355); regulation of growth (GO:0040008); toxin-antitoxin complex (GO:0110001); sequence-specific DNA binding (GO:0043565)

Components:
1. higB (mRNA interferase toxin HigB, UniProt P64578), 2 copies
2. higA (Antitoxin HigA, UniProt P67701), 2 copies

PDB structures: 6kml, 5IFG
Evidence: physical interaction evidence used in manual assertion (ECO:0000353); intact:EBI-21405469
References: PMID 33000860, PMID 26991085, PMID 28420090, PMID 27409636